cis-keto-meroacyl-pks13-ks (cpd28470) in ModelSEED biochemistry

MetaCyc cis-keto-meroacyl-pks13-ks

Formed in:
- cis-keto-meroacyl-pks13 <=> cis-keto-meroacyl-pks13-ks (rxn26709, EC 2.1.1.-)
Consumed in:
- 2-carboxyl-cerotoyl-pks13 + cis-keto-meroacyl-pks13-ks <=> CO2 + 3-oxo-C86-cis-keto-mycolate-pks13 (rxn26718, EC 2.1.1.-)